A drug

[Properties]
  Formula: C6H4O6
  Exact mass: 172.0008
  Mol weight: 172.09

[Efficacy]
  Keratolytic (systemic)

This drug is Tetroquinone (USAN/INN).
KEGG drug D06096

[Cross-references]
  CAS: 319-89-1
  PubChem: 47207754
  ChEBI: 137472
  LigandBox: D06096
  NIKKAJI: J5.667G
